MNXR178730: TRANS-RXNAVI-26433.ce.brachyexp.CPD-10727_CPD-10727

Reaction: alpha-L-fructopyranose (MNXM41349) [side 1] = alpha-L-fructopyranose (MNXM41349) [side 2]
Mass and charge balanced. Transport between compartments.
Compounds:
- alpha-L-fructopyranose (MNXM41349; chebi:37728), C6H12O6, charge 0, SMILES OC[C@@]1(O)OC[C@H](O)[C@H](O)[C@H]1O

The same reaction in each source database:
- ModelSEED rxn29394 (TRANS-RXNAVI-26433.ce.brachyexp.CPD-10727_CPD-10727): alpha-L-fructopyranose [outside] = alpha-L-fructopyranose [inside]
